A biochemical reaction

[Equation]
5-Hydroxyferuloyl-CoA + S-Adenosyl-L-methionine <=> Sinapoyl-CoA + S-Adenosyl-L-homocysteine

[Compounds]
S-Adenosyl-L-methionine (C00019, C15H22N6O5S)
S-Adenosyl-L-homocysteine (C00021, C14H20N6O5S)
Sinapoyl-CoA (C00411, C32H46N7O20P3S)
5-Hydroxyferuloyl-CoA (C12203, C31H44N7O20P3S)

[Substrate-product pairs]
S-Adenosyl-L-methionine / S-Adenosyl-L-homocysteine (RC00003)
Sinapoyl-CoA / 5-Hydroxyferuloyl-CoA (RC00392)

[Pathways]
Phenylpropanoid biosynthesis (map00940)
Metabolic pathways (map01100)
Biosynthesis of secondary metabolites (map01110)

The reaction described above: S-adenosyl-L-methionine:caffeoyl-CoA 3-O-methyltransferase
KEGG reaction R06578

[Enzymes]
caffeoyl-CoA O-methyltransferase (EC 2.1.1.104)

[Orthologs]
caffeoyl-CoA O-methyltransferase (K00588): Arabidopsis AT1G24735, CCOAMT, AT4G26220, CCoAOMT1

[Comment]
caffeoyl-CoA 3-O-methyltransferase

[Cross-references]
RHEA: 64863
